A drug

Properties:
* Formula: C6H5O7. 3K. H2O
* Exact mass: 323.9052
* Mol weight: 324.41

Efficacy:
* Alkalizer

Diseases:
* Renal tubular acidosis
* Calcium oxalate nephrolithiasis

Name of this drug: Potassium citrate (USP)
KEGG drug D05578
Also called: Urocit-K (TN)

Products:
* POTASSIUM CITRATE (ANI Pharmaceuticals), POTASSIUM CITRATE (Actavis Pharma), POTASSIUM CITRATE (American Health Packaging), POTASSIUM CITRATE (Ascent Pharmaceuticals), POTASSIUM CITRATE (Biocomp Pharma), POTASSIUM CITRATE (Bryant Ranch Prepack), POTASSIUM CITRATE (Bryant Ranch Prepack), POTASSIUM CITRATE (Bryant Ranch Prepack), POTASSIUM CITRATE (Bryant Ranch Prepack), POTASSIUM CITRATE (Bryant Ranch Prepack), POTASSIUM CITRATE (Bryant Ranch Prepack), POTASSIUM CITRATE (Bryant Ranch Prepack), POTASSIUM CITRATE (Bryant Ranch Prepack), POTASSIUM CITRATE (Bryant Ranch Prepack), POTASSIUM CITRATE (Bryant Ranch Prepack), POTASSIUM CITRATE (Bryant Ranch Prepack), POTASSIUM CITRATE (Bryant Ranch Prepack), POTASSIUM CITRATE (Bryant Ranch Prepack), POTASSIUM CITRATE (Camber Pharmaceuticals), POTASSIUM CITRATE (Golden State Medical Supply), POTASSIUM CITRATE (REMEDYREPACK), POTASSIUM CITRATE (REMEDYREPACK), POTASSIUM CITRATE (Rising Pharma Holdings), POTASSIUM CITRATE (Strides Pharma), POTASSIUM CITRATE (XLCare Pharmaceuticals), POTASSIUM CITRATE (Zydus Lifesciences Limited), POTASSIUM CITRATE (Zydus Pharmaceuticals (USA))

Classification:
* Anatomical Therapeutic Chemical (ATC) classification > A ALIMENTARY TRACT AND METABOLISM > A12 MINERAL SUPPLEMENTS > A12B POTASSIUM > A12BA Potassium > A12BA02 Potassium citrate
* USP drug classification > Electrolytes/Minerals/Metals/Vitamins > Electrolyte/ Mineral Replacement > Potassium

Comment:
* Component of Ulalyt (TN)
* ATC code: A12BA02
* Product: D05578<US>
* Product (mixture): D05624<JP>

Cross-references:
* CAS: 6100-05-6
* PubChem: 47207242
* LigandBox: D05578
* NIKKAJI: J99.253D
